EC 3.6.4.13: RNA helicase (BRENDA) (part 7 of 13)
Reaction: a nucleoside triphosphate + H2O = a nucleoside diphosphate + phosphate

Function (continued):
- malfunction (disruption of the hrpA gene results in a complete loss in the ability of the spirochetes to infect mice by needle inoculation. Protein expression analysis show a total of 187 differentially regulated proteins in an hrpA background: 90 downregulated and 97 upregulated. 42 of the 90 downregulated and 65 of the 97 upregulated proteins are not regulated under any conditions by the previously reported regulators in Borrelia burgdorferi (bosR, rrp2, rpoN, rpoS or rrp1)); Borreliella burgdorferi [Salman-Dilgimen 2011]
- malfunction (embryonic stem cells (ESCs) depleted of DHX9 are unable to differentiate, and this phenotype is reverted by the addition of pRNA, whereas providing IGS-rRNA and pRNA mutants deficient for TIP5 binding are not sufficient. Knockdown of TIP5 does not affect DHX9 levels. NIH 3T3 cells depleted of DHX9 show a reduction in rRNA gene silencing); Mus musculus [Leone 2017]
- malfunction (knockdown of RH22 expression results in virescent seedlings with clear defects in chloroplast ribosomal RNA accumulation. The precursors of 23S and 4.5S, but not 16S, rRNA accumulate in rh22 mutants); Arabidopsis thaliana [Chi 2012]
- malfunction (knockdown of RHA prevents formation of polysomes on collagen mRNAs and dramatically reduces synthesis of collagen protein, without affecting the level of the mRNAs); Homo sapiens [Manojlovic 2012]
- malfunction (knockdown of endogenous RHA significantly reduces the interaction of RNA polymerase II with beta-actin); Homo sapiens [Tang 2009]
- malfunction (knockdown of several RNA helicases influences lifespan through the insulin/insulin-like growth factor 1 signaling pathway. Up-regulation of a large subset of genes in daf-2 mutants is affected by mutation hel-1); Caenorhabditis elegans [Seo 2015]
- malfunction (knockout mutant lines display several morphological alterations such as disturbed vein pattern, pointed first true leaves, and short roots, which resemble ribosome-related mutants of Arabidopsis thaliana. In addition, aberrant floral development as also observed in rh7 mutants. When the mutants are germinated at low temperature (12°C), both radicle and first leaf emergence are severely delayed, after exposure of seedlings to a long period of cold, the mutants develop aberrant, fewer, and smaller leaves. RNA blots and circular RT-PCR reveal that 35S and 18S rRNA precursors accumulate to higher levels in the mutants than in wild-type under both normal and cold conditions, suggesting the mutants are partially impaired in pre-rRNA processing); Arabidopsis thaliana [Liu 2016]
- malfunction (mice lacking DDX3X during hematopoiesis show an altered leukocyte composition in bone marrow and spleen and a striking inability to combat infection with Listeria monocytogenes. Mice lacking DDX3X in the hematopoietic system show alterations of bone marrow and splenic cell populations. Alterations in innate immune responses result from decreased effector cell availability and function as well as a sex-dependent impairment of cytokine synthesis. Production of important cytokines such as IL12 or IFNgamma is reduced, DDX3X-deficient macrophages show reduced ability to restrict Listeria monocytogenes growth. Owing to partial redundancy with its close Y chromosomal homologue, DDX3Y, the observed effects differ between mouse sexes. DDX3Y, either alone or together with additional Y-chromosomal genes, partially compensates for the loss of the Ddx3x gene, as homozygous female cells and mice show more severe loss-of-function phenotypes); Mus musculus [Szappanos 2018]
- malfunction (mutation of the crhR gene by replacement with a spectinomycin-resistance gene cassette. The resultant DELTAcrhR mutant exhibits a phenotype of slow growth at low temperatures. CrhR regulates the low-temperature-inducible expression of the heat-shock proteins groEL1 and groEL2, which, in turn, may be essential for acclimatization of Synechocystis cells to low temperatures); Synechocystis sp. PCC 6803 [Prakash 2010]
- malfunction (p68 can bind to the acetyl transferase p300 and facilitate the p300-mediated acetylation, irregular activation of p68 disrupts the binding, which leads to the interaction with HDACs. Silencing p68 by shRNAs inhibits the proliferation of four distinct breast cancer cell lines (MDA-MB-453, SK-BR-3, EFM19, and ZR-75-1). Knockdown of the DDX5 in the breast cancer cell lines whose expansion is required for its upregulation exerts more inhibitory effects compared with those cell lines whose expansion does not require DDX5. Abnormal expression of p68 in tumor may be in part due to c-Myc-dependent Wnt signaling, overview. Silencing of either beta-catenin or c-Myc leads to downregulation of the Wnt3a-dependent p68 overexpression); Homo sapiens [Hashemi 2019]
- malfunction (ribose-phosphate backbone lesions on both strands of the nucleic acids, especially on the 3' overhang of the loading strand, affect RHA unwinding significantly); Homo sapiens [Xie 2018]
- malfunction (the aberrant expression of DDX5 and/or DDX17 contributes to pathologies such as cancer); Drosophila melanogaster, Mus musculus, Homo sapiens [Giraud 2018]
- malfunction (the aberrant expression of DDX5 and/or DDX17 contributes to pathologies such as cancer. DDX17 depletion is associated with a decrease of breast cancer tumor characteristics (e.g. colony formation), highlighting its importance in breast tumorigenesis); Homo sapiens [Giraud 2018]
- malfunction (the affinity for RNA is over 90fold weaker in the absence of nucleotide and in the presence of ADP, the RNA affinity is too weak to determine. These results indicate that DHX8-mediated disruption of RNA interactions occurs through a series of alternating strong and weak RNA binding events controlled by ATP hydrolysis. Both full-length fl-DHX8 and truncated DHX8DELAT547 preferentially bind the purine nucleotides ADP and GDP, but are also able to bind CDP, TDP and UDP. DHX8 is an RNA-specific helicase by showing that a poly(dA)10 DNA strand cannot displace Cy5-poly(A)10 from DHX8 in the presence of ADP-AlFx. The displacement of the probe with poly(A)10, poly(C)10, poly(G)10 and poly(U)10 RNA indicates that DHX8 has a preference for binding adenine-rich sequences as the rank ascending order of IC50 values is poly (A)10, poly(U)10, poly(C)10, poly(G)10); Homo sapiens [Felisberto-Rodrigues 2019]
- malfunction (transposon disruptions within gene PA2840, which encodes a homolog of the Escherichia coli RNA-helicase DeaD, significantly reduces Pseudomonas aeruginosa type III secretion system (T3SS) gene expression, the activity of an exsA translational fusion is reduced in a deaD mutant. In addition, exsA expression in trans fails to restore T3SS gene expression in a deaD mutant); Pseudomonas aeruginosa [Intile 2015]
- malfunction (two viable mutant lines are generated by p-element insertion in the regulatory region, belle cap-1 and belle EY08943, flies are entrained for 3 days in light dark cycles at constant temperature (23°C) followed by 7 days of constant darkness. Either mutant exhibits an impairment of the locomotor behavior: in light-darkness (LD) conditions, both lines presented the canonical bimodal profile, but a severe loss of the morning anticipation of the locomotor activity is displayed. A high percentage of flies show also an arrhythmic behavior in constant darkness (DD), although no defects are monitored concerning the period, which is comparable to wild-type. Mutant lines show defects in some clusters of neurons. Under LD conditions, belle cap-1 flies exhibit a significant reduction of oscillation amplitude in both s-LNvs and l-LNvs, particularly marked at ZT0. Similarly, in constant darkness, a general decrease of PER staining is observed compared to wild-type, which is particularly enhanced during the subjective night/beginning of the subjective day. RNAi against belle in the photoreceptor cells (GMR-Gal4 and ninaE-Gal4) does not affect either vitality or behavior. Knockdown of belle with the pan-glial driver repo-Gal4 and lama-Gal4, a driver for glial precursor cells, lamina precursor cells and lamina neurons causes developmental lethality); Drosophila melanogaster [Cusumano 2019]
- malfunction (when Vasa accumulation is attenuated by injection of Vasa morpholino antisense oligonucleotide in the early embryo, the cells show a severe delay in their cell cycle progression in a dose-dependent manner and lack normal spindles even following chromosome condensation); Strongylocentrotus purpuratus, Lytechinus variegatus, Patiria miniata [Yajima 2011]
- malfunction (wild type Synechocystis cells acclimatize to low temperature by energy redistribution (state transitions) and regulating the PSI and PSII stoichiometry. In contrast the mutant cells deficient in CrhR fail to operate state transitions and are unable to regulate the photosystem stoichiometry. Mutant cells deficient in CrhR can not acclimatize to low temperature); Synechocystis sp. [Sireesha 2012]
- metabolism (DeaD RNA-helicase regulates ExsA synthesis and the T3SS expression. DeaD-based regulation of T3SS gene expression does not involve the Gac/Rsm system); Pseudomonas aeruginosa [Intile 2015]
- metabolism (Ded1 activity plays an important role in promoting translation repression and adaptation to stress conditions. Ded1 activity is essential for translaxadtion initiation, but above a certain threshold Ded1 becomes inhibitory toward translation); Saccharomyces cerevisiae [Aryanpur 2019]
- metabolism (RNA helicase A (RHA) is involved in virtually all aspects of RNA metabolism); Homo sapiens [Xie 2018]
- metabolism (RNA helicase DHX34 activates nonsense-mediated decay (NMD), a surveillance mechanism that degrades aberrant mRNAs. A complex comprising SMG1, UPF1, and the translation termination factors eRF1 and eRF3 (SURF) is assembled in the vicinity of a premature termination codon. Subsequently, an interaction with UPF2, UPF3b, and the exon junction complex induces the formation of the decay-inducing complex (DECID) and triggers NMD. The central NMD factor is the ATP-dependent RNA helicase UPF1); Homo sapiens [Hug 2014]
- metabolism (UV cross-linking experiments show that both RNA helicase proteins are involved in mRNP metabolism and that DDX3 affects the shuttling of DDX5 to the nucleus); Homo sapiens [Choi 2012]
- metabolism (analysis of lncRNA biogenesis during development and support of a model in which the state of rRNA gene chromatin is part of the regulatory network that controls exit from pluripotency and initiation of differentiation pathways. Critical role of pRNA biogenesis in the establishment of rRNA gene heterochromatin. DHX9 is required for the formation of heterochromatin at rRNA genes through processing of IGS-rRNA into pRNA); Mus musculus [Leone 2017]
- metabolism (in Drosophila melanogaster, BELLE, a conserved DEAD-box RNA helicase playing important roles in reproductive capacity, is involved in the small RNA-mediated regulation associated to the piRNA pathway); Drosophila melanogaster [Cusumano 2019]
- metabolism (in the Neurospora crassa circadian core clock oscillator, FRH associates with FRQ and CK1a to form a repressor complex (FFC) that inhibits the positive-acting white collar transcription factors (WC-1 and WC-2) which form the white-collar complex (WCC)); Neurospora crassa [Conrad 2016]
- metabolism (pivotal and sex-specific role for the heterosomal isoforms of the DEAD box RNA helicase DDX3 in the immune system. Mechanism of DDX3X action, redundancy with DDX3Y, overview); Mus musculus [Szappanos 2018]
- metabolism (protein and noncoding RNA partners of DDX5 and DDX17, DDX5/DDX17 and the regulation of gene insulation, overview. DDX5 and DDX17 can regulate alternative splicing through other mechanisms, via a direct effect on the local folding of their targeted transcripts or via the recruitment of RNA binding cofactors); Mus musculus, Homo sapiens [Giraud 2018]
- metabolism (protein and noncoding RNA partners of DDX5 and DDX17, overview. DDX5 and DDX17 can regulate alternative splicing through other mechanisms, via a direct effect on the local folding of their targeted transcripts or via the recruitment of RNA binding cofactors); Drosophila melanogaster [Giraud 2018]
- metabolism (role of RNA helicase Ddx27 in skeletal muscle homeostasis); Danio rerio [Bennett 2018]
- metabolism (the RNA helicase UPF1 is a key component of the nonsense mediated mRNA decay (NMD) pathway); Homo sapiens [Gowravaram 2018]
- metabolism (the enzyme is a spliceosomal DEAD-box helicase which is involved in two steps of spliceosome assembly. It is required for the formation of the pre-catalytic spliceosome, which is ATP-dependent); Thermochaetoides thermophila [Tauchert 2016]
- metabolism (the enzyme is involved in the pre-mRNA splicing cycle by the spliceosome, reaction steps in processing, detailed overview. The most dramatic rearrangements occur during spliceosome activation, where the Prp28 helicase aids in the displacement of U1 snRNA from the 5SS,8,23,24 followed by Brr2 unwinding the U4 and U6 snRNAs and leading to displacement of U4 snRNA and U4/U6-bound proteins. Brr2 requires tight regulation); Homo sapiens, Saccharomyces cerevisiae [Absmeier 2016]
- metabolism (the spliceosome's structural rearrangements are driven by eight conserved DExH/D-box RNA helicases that contain two RecA-like domains, which form a motor module required for ATP hydrolysis, RNA unwinding and coupling of these two processes. RNA helixadcases can have very diverse functions, including proofreading specific steps of pre-mRNA splicing. Most helicases also conxadtain specific accessory domains important for their regulation or task-specific function. The human spliceosome contains five addixadtional RNA helicases (Aquarius, SF3b125, elFAIII and DDX35 and Abstrakt). Multiple cross-links between Aquarius and hSyf1, hIsy1, CCDC16 or CypE, with the majority of the cross-linked residues located in domains or structural insertions specific for Aquarius, such as the ARM, pointer and thumb domains, and in the large insertions of the beta-barrel. The for intron-binding complex (IBC) is cross-linked to U2 SF3a and SF3b proteins, interaction partners of the IBC in the spliceosome. The Aquarius ARM domain is cross-linked to SF3b155); Homo sapiens [De 2015]
- metabolism (the toxin MazFsa in Staphylococcus aureus is a sequence-specific endoribonuclease that cleaves the majority of the mRNAs in vivo but spares many essential mRNAs (e.g., secY mRNA) and, surprisingly, an mRNA encoding a regulatory protein (i.e., sarA mRNA). CshA likely stabilizes selective mRNAs and sRNAs in vivo and as a result enhances Staphylococcus aureus survival upon MazFsa induction during stress); Staphylococcus aureus [Kim 2016]
- physiological function (ATPase/helicase activity allows protein complex remodeling that dictates the balance between repressors and an activator of translation); Homo sapiens [Minshall 2009]
- physiological function (Brr2 is an essential component of spliceosome. Brr2 catalyzes an ATP-dependent unwinding of the U4/U6 RNA duplex, which is a critical step for spliceosomal activation); Homo sapiens [Iwatani-Yoshihara 2017]
- physiological function (CshA is required for efficient turnover of the bulk of mRNAs. For efficient degradation, the RNA helicase interacts through its C-terminal extension with the degradosome components. The molecular function of the RNA helicase might be the destabilisation of secondary structures or the removal of hindering RNA binding proteins); Staphylococcus aureus [Giraud 2015]
- physiological function (CshA likely stabilizes selective mRNAs and sRNAs in vivo and as a result enhances Staphylococcus aureus survival upon MazFsa induction during stress); Staphylococcus aureus [Kim 2016]
- physiological function (CshA likely stabilizes selective mRNAs and sRNAs in vivo and as a result enhances Staphylococcus aureus survival upon MazFsa induction during stress. CshA protects sarA mRNA but not spa mRNA in vivo. The enzyme is a DEAD box RNA helicase, an enzyme with distinct helicase and ATPase domains that unwinds double-stranded RNA in an ATP-dependent manner and possesses ATPase activity); Staphylococcus aureus [Kim 2016]
- physiological function (DEAD-box RNA helicases play important roles in all types of processes in RNA metabolism. TaRH1 gene may participate in the plant stress response); Triticum aestivum [Zhang 2014]
- physiological function (DbpA is a DEAD-box RNA helicase implicated in RNA structural rearrangements in the peptidyl transferase center. DbpA performs RNA structural isomerizations in a region of the ribosome that is evolutionarily conserved in all organisms and crucial for their survival); Escherichia coli [Moore 2017]
- physiological function (Ddx27 plays a pivotal role in skeletal muscle regeneration); Danio rerio [Bennett 2018]
- physiological function (Ded1 is a DEAD-box RNA helicase with essential roles in translation initiation. It binds to the eukaryotic initiation factor 4F (eIF4F) complex and promotes 48S preinitiation complex assembly and start-site scanning of 5' untranslated regions of mRNAs. Role of the enzyme in the translational response during target of rapamycin (TOR)C1 inhibition and function of Ded1 as a translation repressor, overview. Both the rapamycin resistance and impaired survivability following nutrient starvation suggest an important role for the Ded1 C-terminus in the cellular changes that occur during long-term nutrient stress and inhibition of TORC1. Ded1 enzymatic activity and interaction with eIF4G1 are required, while homooligomerization may be dispensable, mapping of the functional requirements for Ded1 in the translaxadtional response. Ded1 stalls translation and specifically removes eIF4G1 from translation preinitiation complexes, thus removing eIF4G1 from the translating mRNA pool and leading to the codegradation of both proteins. The enzyme's role is conserved and may be implicated in pathologies such as oncogenesis); Saccharomyces cerevisiae [Aryanpur 2019]
- physiological function (FRQ-interacting RNA helicase (FRH) is an ATP-dependent RNA helicase that functions in the central transcriptional-translational feedback loop of the Neurospora crassa circadian clock. In the Neurospora crassa circadian clock, a protein complex of frequency (FRQ), casein kinase 1a (CK1a), and the FRQ-interacting RNA helicase (FRH) rhythmically represses gene expression by the white-collar complex (WCC). FRH is essential for cell viability, although FRH helicase activity does not play an essential role in the clock, but rather acts to mediate contacts among FRQ, CK1a and the WCC through interactions involving its N-terminus and KOW module); Neurospora crassa [Conrad 2016]
- physiological function (RH22 may function in the assembly of 50S ribosomal subunits in chloroplasts); Arabidopsis thaliana [Chi 2012]
- physiological function (RHA interacts with LARP6, which recruits RHA to the 5' UTR of collagen mRNAs. There, RHA activity is necessary for efficient formation of polysomes and a high level of collagen protein synthesis); Homo sapiens [Manojlovic 2012]
- physiological function (RNA helicase A (RHA) is involved in virtually all aspects of RNA metabolism. It exhibits robust RNA helicase activity in vitro); Homo sapiens [Xie 2018]
- physiological function (RNA helicase A is a member of DExH-box RNA helicases, and has been reported to promote replication of a number of viruses, such as hepatitis C virus, foot-and mouth disease virus, influenza A virus, and HIV-1. The enzyme regulates a variety of RNA metabolism processes including HIV-1 replication); Homo sapiens [Xing 2014]
- physiological function (RNA helicase Aquarius is crucial for the assembly of box C and box D (box C/D) small nucleolar RNPs (snoRNPs), whose small nucleolar RNAs (snoRNAs) are found in introns about 50 nt upstream of the BS, i.e., 10 nt upstream of Aquarius's binding site. The ATP hydrolysis by Aquarius is required for efficient pre-mRNA splicing); Homo sapiens [De 2015]
- physiological function (RNA helicase BELLE is involved in circadian rhythmicity and in transposons regulation in Drosophila melanogaster, belle is a putative circadian clock component. BELLE acts as important element in the piRNA-mediated regulation of the transposable elements (TEs) and the specific regulation could represent another level of post-transcriptional control adopted by the clock to ensure the proper rhythmicity. BELLE is implicated in the circadian rhythmicity and in the regulation of endogenous transposable elements (TEs) in both nervous system and gonads); Drosophila melanogaster [Cusumano 2019]
- physiological function (RNA helicase Brr2 is implicated in multiple phases of pre-mRNA splicing and thus requires tight regulation. Interplay of cis- and trans-regulatory mechanisms in the spliceosomal RNA helicase Brr2. Brr2 can be autoinhibited via a large N-terminal region folding back onto its helicase core and autoactivated by a catalytically inactive C-terminal helicase cassette. It can be regulated in trans by the Jab1 domain of the Prp8 protein, which can inhibit Brr2 by intermittently inserting a C-terminal tail in the enzyme's RNA-binding tunnel or activate the helicase after removal of this tail. Brr2 autoinhibition can act in concert with Jab1-mediated inhibition. The N-terminal region influences how the Jab1 C-terminal tail interacts at the RNA-binding tunnel. the N-terminal region and the Jab1 C-terminal tail specifically interfere with accommodation of double-stranded and single-stranded regions of an RNA substrate, respectively, mutually reinforcing each other. Regulation based on the N-terminal region requires the presence of the inactive C-terminal helicase cassette, intricate system of regulatory mechanisms, which control Brr2 activities during snRNP assembly and splicing, overview); Homo sapiens, Thermochaetoides thermophila [Absmeier 2017]
- physiological function (RNA helicase DHX34 use ATP hydrolysis to promote directly or indirectly RNA-RNA unwinding, RNA-protein dissociation, and protein-protein interactions. It activates nonsense-mediated mRNA decay, a surveillance pathway that eliminates mRNAs that contain premature termination codons preventing the synthesis of truncated proteins mechanism, overview. Enzyme DHX34 promotes UPF1 phosphorylation. Role for helicase DHX34 in the active remodeling of the SURF complex promoting its transition to the DECID complex, overview. DHX34-dependent recruitment of UPF2 and eIF4A3 to UPF1 complexes. DHX34 supports the transition from SURF to DECID resulting in UPF1 phosphorylation and release of the eRFs from the PTC resulting in targeting of the faulty mRNA for degradation); Homo sapiens [Hug 2014]
- physiological function (RNA helicases DDX5 and DDX17 are multitasking proteins that regulate gene expression in different biological contexts through diverse activities. The enzymes are associated with long noncoding RNAs that are key epigenetic regulators, DDX5 and DDX17 may act through modulating the activity of various ribonucleoprotein complexes that could ensure their targeting to specific chromatin loci. Potential roles of DDX5 and DDX17 in the 3D chromatin organization with impact on gene expression at the transcriptional and post-transcriptional levels); Drosophila melanogaster [Giraud 2018]
- physiological function (RNA helicases DDX5 and DDX17 are multitasking proteins that regulate gene expression in different biological contexts through diverse activities. The enzymes are associated with long noncoding RNAs that are key epigenetic regulators, DDX5 and DDX17 may act through modulating the activity of various ribonucleoprotein complexes that could ensure their targeting to specific chromatin loci. Potential roles of DDX5 and DDX17 in the 3D chromatin organization with impact on gene expression at the transcriptional and post-transcriptional levels. Both RNA helicases are identified as SOX2 binding proteins in glioblastoma cells, suggesting that DDX5 may also be involved in SOX2 transcriptional activity. DDX17 contributes to the activation of SOX2-responsive genes by stabilizing SOX2 binding to its target promoters in ERalpha-positive breast cancer cells. DDX5 and DDX17 directly control the SMAD4-dependent expression of master EMT factors SNAI1 and SNAI2 upon TGF-beta treatment. DDX17 and DDX5 are necessary for repressing the expression of a large subset of neuronal genes in undifferentiated neuroblastoma cells, in cooperation with the REST transcription factor. DDX5 and DDX17 interact and synergize with acetyltransferases CBP (CREB-binding protein) and p300 to activate transcription, such as in the context of SMAD3-mediated transcriptional activation. DDX5 and DDX17 interact with the BRG1 chromatin remodeler. In muscle cells, DDX5 and DDX17 recruit BRG1 to MYOD target genes, increasing the chromatin accessibility for the transcription machinery, which helps coactivate MYOD-dependent transcription); Homo sapiens [Giraud 2018]
- physiological function (RNA helicases DDX5 and DDX17 are multitasking proteins that regulate gene expression in different biological contexts through diverse activities. The enzymes are associated with long noncoding RNAs that are key epigenetic regulators, DDX5 and DDX17 may act through modulating the activity of various ribonucleoprotein complexes that could ensure their targeting to specific chromatin loci. Potential roles of DDX5 and DDX17 in the 3D chromatin organization with impact on gene expression at the transcriptional and post-transcriptional levels. Both RNA helicases are identified as SOX2 binding proteins in glioblastoma cells, suggesting that DDX5 may also be involved in SOX2 transcriptional activity. DDX5 may also contribute to cancer development by modulating various signaling pathways. DDX5 interacts with beta-catenin in non-small-cell lung cancer cells as well as colorectal cancer cells, and it also promotes its nuclear translocation, which is associated with the coactivation of Wnt-responsive genes such as MYC or CCND1. DDX5 and beta-catenin are also involved together in the regulation of androgen receptor (AR) transcriptional activity in prostate cancer cells, where DDX5 promotes the recruitment of both transcription factors to AR target genes. Finally, the interaction between DDX5 and beta-catenin contributes to the epithelial to mesenchymal transition (EMT), a process involved in the formation of metastases. DDX5 has been shown to enhance SMAD3 transcriptional activity in response to TGF-beta. DDX5 and DDX17 directly control the SMAD4-dependent expression of master EMT factors SNAI1 and SNAI2 upon TGF-beta treatment. DDX17 and DDX5 are necessary for repressing the expression of a large subset of neuronal genes in undifferentiated neuroblastoma cells, in cooperation with the REST transcription factor. DDX5 and DDX17 interact and synergize with acetyltransferases CBP (CREB-binding protein) and p300 to activate transcription, such as in the context of SMAD3-mediated transcriptional activation. DDX5 and DDX17 interact with the BRG1 chromatin remodeler. In muscle cells, DDX5 and DDX17 recruit BRG1 to MYOD target genes, increasing the chromatin accessibility for the transcription machinery, which helps coactivate MYOD-dependent transcription. DDX5 may be involved in the control of DNA methylation and/or demethylation of CpG dinucleotides, as it interacts with DNA methyltransferase 3 proteins (DNMT3A and B) as well as with thymine DNA glycosylase (TDG). DDX5 is recruited to chromatin along with both DNMT3A/B and TDG proteins at the beginning of each transcription cycle of an ERalpha-responsive promoter); Homo sapiens [Giraud 2018]
- physiological function (RNA helicases DDX5 and DDX17 are multitasking proteins that regulate gene expression in different biological contexts through diverse activities. The enzymes are associated with long noncoding RNAs that are key epigenetic regulators, DDX5 and DDX17 may act through modulating the activity of various ribonucleoprotein complexes that could ensure their targeting to specific chromatin loci. Potential roles of DDX5 and DDX17 in the 3D chromatin organization with impact on gene expression at the transcriptional and post-transcriptional levels. DDX5 may also contribute to cancer development by modulating various signaling pathways); Drosophila melanogaster [Giraud 2018]

References:
[Tang 2009] Tang, W.; You, W.; Shi, F.; Qi, T.; Wang, L.; Djouder, Z.; Liu, W.; Zeng, X. RNA helicase A acts as a bridging factor linking nuclear beta-actin with RNA polymerase II (2009), Biochem. J., 420, 421-428.
[Prakash 2010] Prakash, J.S.; Krishna, P.S.; Sirisha, K.; Kanesaki, Y.; Suzuki, I.; Shivaji, S.; Murata, N. An RNA helicase, CrhR, regulates the low-temperature-inducible expression of heat-shock genes groES, groEL1 and groEL2 in Synechocystis sp. PCC 6803 (2010), Microbiology, 156, 442-451.
[Minshall 2009] Minshall, N.; Kress, M.; Weil, D.; Standart, N. Role of p54 RNA helicase activity and its C-terminal domain in translational repression, P-body localization and assembly (2009), Mol. Biol. Cell, 20, 2464-2472.
[Sireesha 2012] Sireesha, K.; Radharani, B.; Krishna, P.S.; Sreedhar, N.; Subramanyam, R.; Mohanty, P.; Prakash, J.S. RNA helicase, CrhR is indispensable for the energy redistribution and the regulation of photosystem stoichiometry at low temperature in Synechocystis sp. PCC6803 (2012), Biochim. Biophys. Acta, 1817, 1525-1536.
[Yajima 2011] Yajima, M.; Wessel, G.M. The DEAD-box RNA helicase Vasa functions in embryonic mitotic progression in the sea urchin (2011), Development, 138, 2217-2222.
[Choi 2012] Choi, Y.J.; Lee, S.G. The DEAD-box RNA helicase DDX3 interacts with DDX5, co-localizes with it in the cytoplasm during the G2/M phase of the cycle, and affects its shuttling during mRNP export (2012), J. Cell. Biochem., 113, 985-996.
[Chi 2012] Chi, W.; He, B.; Mao, J.; Li, Q.; Ma, J.; Ji, D.; Zou, M.; Zhang, L. The function of RH22, a DEAD RNA helicase, in the biogenesis of the 50S ribosomal subunits of Arabidopsis chloroplasts (2012), Plant Physiol., 158, 693-707.
[Salman-Dilgimen 2011] Salman-Dilgimen, A.; Hardy, P.; Dresser, A.; Chaconas, G. HrpA, a Deah-Box RNA helicase, is involved in global gene regulation in the Lyme disease spirochete (2011), PLoS ONE, 6, e22168.
[Manojlovic 2012] Manojlovic, Z.; Stefanovic, B. A novel role of RNA helicase A in regulation of translation of type I collagen mRNAs (2012), RNA, 18, 321-334.
[Xing 2014] Xing, L.; Niu, M.; Zhao, X.; Kleiman, L. Different activities of the conserved lysine residues in the double-stranded RNA binding domains of RNA helicase A in vitro and in the cell (2014), Biochim. Biophys. Acta, 1840, 2234-2243.
[Hug 2014] Hug, N.; Caceres, J.F. The RNA helicase DHX34 activates NMD by promoting a transition from the surveillance to the decay-inducing complex (2014), Cell Rep., 8, 1845-1856.
[Zhang 2014] Zhang, X.; Zhao, X.; Feng, C.; Liu, N.; Feng, H.; Wang, X.; Mu, X.; Huang, L.; Kang, Z. The cloning and characterization of a DEAD-Box RNA helicase from stress-responsive wheat (2014), Physiol. Mol. Plant Pathol., 88, 36-42.
[Seo 2015] Seo, M.; Seo, K.; Hwang, W.; Koo, H.J.; Hahm, J.H.; Yang, J.S.; Han, S.K.; Hwang, D.; Kim, S.; Jang, S.K.; Lee, Y.; Nam, H.G.; Lee, S.J. RNA helicase HEL-1 promotes longevity by specifically activating DAF-16/FOXO transcription factor signaling in Caenorhabditis elegans (2015), Proc. Natl. Acad. Sci. USA, 112, E4246-E4255.
[Tauchert 2016] Tauchert, M.J.; Ficner, R. Structural analysis of the spliceosomal RNA helicase Prp28 from the thermophilic eukaryote Chaetomium thermophilum (2016), Acta crystallogr. Sect. F, 72, 409-416 .
[Felisberto-Rodrigues 2019] Felisberto-Rodrigues, C.; Thomas, J.C.; McAndrew, C.; Le Bihan, Y.V.; Burke, R.; Workman, P.; van Montfort, R.L.M. Structural and functional characterisation of human RNA helicase DHX8 provides insights into the mechanism of RNA-stimulated ADP release (2019), Biochem. J., 476, 2521-2543 .
[Xie 2018] Xie, Q.; Liu, J.; Shan, Y.; Wang, S.; Liu, F. Substrate determinants for unwinding activity of the DExH/D-Box protein RNA helicase A (2018), Biochemistry, 57, 6662-6668 .
[Moore 2017] Moore, A.F.; Gentry, R.C.; Koculi, E. DbpA is a region-specific RNA helicase (2017), Biopolymers, 107, e23001 .
[Giraud 2018] Giraud, G.; Terrone, S.; Bourgeois, C.F. Functions of DEAD box RNA helicases DDX5 and DDX17 in chromatin organization and transcriptional regulation (2018), BMB Rep., 51, 613-622 .
[Absmeier 2016] Absmeier, E.; Santos, K.F.; Wahl, M.C. Functions and regulation of the Brr2 RNA helicase during splicing (2016), Cell Cycle, 15, 3362-3377 .
[Absmeier 2017] Absmeier, E.; Becke, C.; Wollenhaupt, J.; Santos, K.F.; Wahl, M.C. Interplay of cis- and trans-regulatory mechanisms in the spliceosomal RNA helicase Brr2 (2017), Cell Cycle, 16, 100-112 .
[Conrad 2016] Conrad, K.S.; Hurley, J.M.; Widom, J.; Ringelberg, C.S.; Loros, J.J.; Dunlap, J.C.; Crane, B.R. Structure of the frequency-interacting RNA helicase a protein interaction hub for the circadian clock (2016), EMBO J., 35, 1707-1719 .
[Leone 2017] Leone, S.; Baer, D.; Slabber, C.F.; Dalcher, D.; Santoro, R. The RNA helicase DHX9 establishes nucleolar heterochromatin, and this activity is required for embryonic stem cell differentiation (2017), EMBO Rep., 18, 1248-1262 .
[Cusumano 2019] Cusumano, P.; Damulewicz, M.; Carbognin, E.; Caccin, L.; Puricella, A.; Specchia, V.; Bozzetti, M.P.; Costa, R.; Mazzotta, G.M. The RNA helicase BELLE is involved in circadian rhythmicity and in transposons regulation in Drosophila melanogaster (2019), Front. Physiol., 10, 133 .
[Kim 2016] Kim, S.; Corvaglia, A.R.; Leo, S.; Cheung, A.; Francois, P. Characterization of RNA helicase CshA and its role in protecting mRNAs and small RNAs of Staphylococcus aureus strain Newman (2016), Infect. Immun., 84, 833-844 .
[Intile 2015] Intile, P.J.; Balzer, G.J.; Wolfgang, M.C.; Yahr, T.L. The RNA helicase DeaD stimulates ExsA translation to promote expression of the Pseudomonas aeruginosa type III secretion system (2015), J. Bacteriol., 197, 2664-2674 .
[Hashemi 2019] Hashemi, V.; Masjedi, A.; Hazhir-Karzar, B.; Tanomand, A.; Shotorbani, S.S.; Hojjat-Farsangi, M.; Ghalamfarsa, G.; Azizi, G.; Anvari, E.; Baradaran, B.; Jadidi-Niaragh, F. The role of DEAD-box RNA helicase p68 (DDX5) in the development and treatment of breast cancer (2019), J. Cell. Physiol., 234, 5478-5487 .
[Iwatani-Yoshihara 2017] Iwatani-Yoshihara, M.; Ito, M.; Klein, M.G.; Yamamoto, T.; Yonemori, K.; Tanaka, T.; Miwa, M.; Morishita, D.; Endo, S.; Tjhen, R.; Qin, L.; Nakanishi, A.; Maezaki, H.; Kawamoto, T. Discovery of allosteric inhibitors targeting the spliceosomal RNA helicase Brr2 (2017), J. Med. Chem., 60, 5759-5771 .
[Aryanpur 2019] Aryanpur, P.P.; Renner, D.M.; Rodela, E.; Mittelmeier, T.M.; Byrd, A.; Bolger, T.A. The DEAD-box RNA helicase Ded1 has a role in the translational response to TORC1 inhibition (2019), Mol. Biol. Cell, 30, 2171-2184 .
[De 2015] De, I.; Bessonov, S.; Hofele, R.; dos Santos, K.; Will, C.L.; Urlaub, H.; Luehrmann, R.; Pena, V. The RNA helicase Aquarius exhibits structural adaptations mediating its recruitment to spliceosomes (2015), Nat. Struct. Mol. Biol., 22, 138-144 .
[Gowravaram 2018] Gowravaram, M.; Bonneau, F.; Kanaan, J.; Maciej, V.D.; Fiorini, F.; Raj, S.; Croquette, V.; Le Hir, H.; Chakrabarti, S. A conserved structural element in the RNA helicase UPF1 regulates its catalytic activity in an isoform-specific manner (2018), Nucleic Acids Res., 46, 2648-2659 .
[Bennett 2018] Bennett, A.H.; ODonohue, M.F.; Gundry, S.R.; Chan, A.T.; Widrick, J.; Draper, I.; Chakraborty, A.; Zhou, Y.; Zon, L.I.; Gleizes, P.E.; Beggs, A.H.; Gupta, V.A. RNA helicase, DDX27 regulates skeletal muscle growth and regeneration by modulation of translational processes (2018), PLoS Genet., 14, e1007226 .
[Liu 2016] Liu, Y.; Tabata, D.; Imai, R. A cold-inducible DEAD-Box RNA helicase from Arabidopsis thaliana regulates plant growth and development under low temperature (2016), PLoS ONE, 11, e0154040 .
[Szappanos 2018] Szappanos, D.; Tschismarov, R.; Perlot, T.; Westermayer, S.; Fischer, K.; Platanitis, E.; Kallinger, F.; Novatchkova, M.; Lassnig, C.; Mueller, M.; Sexl, V.; Bennett, K.L.; Foong-Sobis, M.; Penninger, J.M.; Decker, T. The RNA helicase DDX3X is an essential mediator of innate antimicrobial immunity (2018), PLoS Pathog., 14, e1007397 .
[Giraud 2015] Giraud, C.; Hausmann, S.; Lemeille, S.; Prados, J.; Redder, P.; Linder, P. The C-terminal region of the RNA helicase CshA is required for the interaction with the degradosome and turnover of bulk RNA in the opportunistic pathogen Staphylococcus aureus (2015), RNA Biol., 12, 658-674 .